# Most tissues examined
Organism: Homo sapiens
Source: UniProt tissue, tissue

Members (4):
- DAAM2, H6PD, MYO6, SLC25A23